Terpenoid backbone biosynthesis in Pseudomonas aeruginosa UCBPP-PA14
Subsystem of Pseudomonas aeruginosa UCBPP-PA14 (BioModels MODEL2106110001), a genome-scale metabolic model of Pseudomonas aeruginosa UCBPP-PA14. It holds 1 reaction and 1 gene.

1. undecaprenyl-diphosphate synthase, EC 2.5.1.-, 2.5.1.31
   Isopentenyldiphosphate + all trans Decaprenyl diphosphate -> PPi + Bactoprenyl diphosphate + H+  (cytosol)
   Genes: uppS [PA14_17110]
   Note: *ASB 03/24/14 - could not find exact reaction match in KEGG but found similar ones